17beta-Hydroxy-7alpha-mercaptoandrost-4-en-3-one 7-propionate
KEGG compound C14973
Also called: S-(17beta-Hydroxy-3-oxoandrost-4-en-7alpha-yl)propanethioate

## Properties
* Formula: C22H32O3S
* Exact mass: 376.2072
* Mol weight: 376.5527

## Cross-references
* CAS: 6947-46-2
* PubChem: 17395971
* ChEBI: 79497
* NIKKAJI: J2.791.422E
